Automatic matches of the figure's words to Homo sapiens gene names (unchecked): CFL2, CFL1, PAK2, LPA, PAK5, PAK3, PAK6, ACTG1, ACTG2, LPAR5, DSTN, ACTA2, ACTB, ACTC1, RHOA, MLC1, ACTA1, PAK4, PAK1

Caption: LPA-induced platelet signalling during platelet shape change. Activation of the LPA5 receptor coupled to the heterotrimeric G13 protein stimulates Rho and Rho-kinase. The subsequent bifurcating pathway directed to either the myosin-binding subunit of MLC phosphatase or the LIM-kinase 1 leads to enhanced phosphorylation of MLC and stimulation of phospho-cofilin turnover, respectively. Phosphorylated myosin develops actin-activated ATPase activity, interacts with F-actin, and assembles into filaments, whereas cofilin regulates actin dynamics by enhancing both actin-polymerization and actin filament severing. These cytoskeleton changes underlie the folding of the surface membrane, the formation of pseudopods and the contractile wave centralizing the secretory granules during platelet shape change.
Paper: Lysophosphatidic acid in atherosclerotic diseases. Andreas Schober, et al. Br J Pharmacol. 2012 Oct;167(3):465-482. PMC3449253, F1
Pathway figure: LPA-induced platelet signalling during platelet shape change
